Pathway figure: Mitochondrial dysfunction and defective mitochondrial biogenesis lead to insulin resistance and other risk factors of metabolic syndrome
Paper: Mitochondrial Dysfunction in Metabolic Syndrome and Asthma. Ulaganathan Mabalirajan, et al. J Allergy (Cairo). 2013;2013:340476. PMC3687506, F1

Caption: Mitochondrial dysfunction and defective mitochondrial biogenesis lead to insulin resistance and other risk factors of metabolic syndrome. Various etiological factors lead to impair cell metabolism to nutrient overload which increases 12/15-LOX expression in the adipocytes. ER stress and unfolded protein response (UPR) induced by 12/15-LOX increase the adipocyte inflammation and recruits macrophages into the adipocytes. Resultant increase of proinflammatory mediators and imbalance in adipokines reduced eNOS expression. The reduction in eNOS reduces the formation of nitric oxide which impairs mitochondrial biogenesis via cGMP/PGC-1α pathway. This decreases beta oxidation of fatty acids and lipid accumulation in adipocytes. The resultant adiposity and release of free fatty acids caused mitochondrial dysfunction and paradoxical reduction in oxidative phosphorylation and increase in the formation of oxidative free radicals. They further activate JNK and PKCs which cause serine phosphorylation of IRS-1/2 leading to insulin resistance by decreasing PI3-K/PDK-1/Akt signaling. This causes the development of type 2 diabetes which along with central adiposity amplifies the risk of cardiovascular diseases in metabolic syndrome. 12/15-LOX: 12/15-lipoxygenase; UPRer: unfolded protein response in endoplasmic reticulum (ER); UPRmt: unfolded protein response in mitochondria; eNOS: endothelial nitric oxide synthase; cGMP: cyclic guanosine monophosphate; PGC-1α: peroxisome proliferator-activated receptor gamma coactivator 1 alpha; NRF-1: nuclear respiratory factor-1; Tfam: mitochondrial transcription factor; DG: diacylglycerols; ROS: reactive oxygen species; PKC: protein kinase C; JNK: c-Jun NH(2)-terminal kinase; IRS, insulin receptor substrates; PI3 kinase: phosphoinositide 3-kinase; PDK-1: phosphoinositide-dependent kinase-1.
